viridicatumtoxin (cpd32611) in ModelSEED biochemistry

formula C30H30NO10, charge -1, mass 564.568; SMILES COc1cc(O)c2c(O)c3c(c4c2c1[C@]1(C4)C(C)=CCCC1(C)C)[C@H](O)[C@@]1(O)CC([O-])=C(C(N)=O)C(=O)[C@@]1(O)C3=O; InChIKey SUWQGLGDFGHZNH-WBWZXODPSA-M

MetaCyc CPD-17868

Formed in:
- NADPH + O2 + H+ + previridicatumtoxin => 2 H2O + NADP + viridicatumtoxin (rxn46541)
- O2 + Reduced flavin + previridicatumtoxin <=> 2 H2O + H+ + Flavin + viridicatumtoxin (rxn59820)